Pathway figure: Epoxyeicosatrienoic Acids and Fibrosis: Recent Insights for the Novel Therapeutic Strategies
Paper: Epoxyeicosatrienoic Acids and Fibrosis: Recent Insights for the Novel Therapeutic Strategies. Xin-Xin Guan, et al. Int J Mol Sci. 2021 Oct;22(19):10714. PMC8509622, F3
Possible Homo sapiens genes, matched automatically to the figure's text: SMAD3, TRPC6, NFATC3, RHOA
Possible Mus musculus genes, matched automatically to the figure's text: Smad3, Trpc6, Nfatc3, Rhoa

Caption: Anti-cardiac fibrosis mechanisms of EETs. EETs could diminish fibrosis associated with cardiac hypertrophy and remodeling, as well as apoptosis and inflammation. EETs block the fibrotic response in Ang II-infusion hearts by inhibiting CaN/NFATC3 signaling. The increase of EETs is shown to reduce cardiac fibroblast activation, proliferation, migration, and secretion capacity by inhibiting the Gα12/13/RhoA/ROCK pathway via NO/cGMP activation. Additionally, enhanced EET formation minimizes cardiomyocyte hypertrophy and remodeling, while limiting collagen accumulation through the inhibition of the oxidative-stress-mediated NF-κB pathway via PPAR-γ activation.
